Oxetorone (INN)
KEGG drug D08312

Properties
* Formula: C21H21NO2
* Exact mass: 319.1572
* Mol weight: 319.40

Efficacy
* Antimigraine

Classification
* Anatomical Therapeutic Chemical (ATC) classification > N NERVOUS SYSTEM > N02 ANALGESICS > N02C ANTIMIGRAINE PREPARATIONS > N02CX Other antimigraine preparations > N02CX06 Oxetorone

Comment
* ATC code: N02CX06
* Chemical structure group: DG00844

Cross-references
* CAS: 26020-55-3
* PubChem: 96024999
* LigandBox: D08312
* NIKKAJI: J19.993A
